MNXR110218: alpha-pinene dehydrogenase

Reaction: Reduced acceptor (MNXM1102419) + alpha-pinene (MNXM1364660) + O2 (MNXM735438) = Myrtenol (MNXM7549) + Acceptor (MNXM8975) + H2O (WATER)
Not balanced or not checked.
Compounds:
- Reduced acceptor (MNXM1102419; keggC:C00030)
- alpha-pinene (MNXM1364660; chebi:36740), C10H16, charge 0, SMILES CC1=CCC2CC1C2(C)C
- O2 (MNXM735438; chebi:15379), O2, charge 0, SMILES O=O
- Myrtenol (MNXM7549; keggC:C11938), C10H16O, charge 0, SMILES CC1(C)C2CC=C(CO)C1C2
- Acceptor (MNXM8975; keggC:C00028)
- H2O (WATER; mnx:WATER), H2O, charge 0, SMILES [H]O[H]
EC numbers: 1.14.-.-

The same reaction in each source database:
- KEGG R06401 (alpha-pinene dehydrogenase): alpha-Pinene + Reduced acceptor + Oxygen <=> Myrtenol + H2O + Acceptor
